Relations of Homo sapiens PTPRO in HumanCyc, through Pathway Commons
Pathway Commons derived these pairs by rule from the database's reactions. Any PMIDs belong to those reactions, and may not test the pair.

PTPRO catalyses a step that precedes the step catalysed by SELENOO [PMID 30270044]; TPST1 [PMID 9501187]; TPST2.